Oxolamine Predicted Metabolism Pathway new (PW176110)

Organism: Homo sapiens
Category: Metabolic

Summary:
Metabolites of Oxolamine are predicted with biotransformer.

Proteins:
Cytochrome P450 3A4 (CYP3A4, P08684)

Compounds and other labels in the diagram:
Liver

References:
PMID 35536252